# LRSAM1
Organism: Homo sapiens
Protein name: E3 ubiquitin-protein ligase LRSAM1

Receptors in cell-cell communication lists:
1. EGFR (Epidermal growth factor receptor): listed by Qiao 2014
2. GRIK5 (Glutamate receptor ionotropic, kainate 5): listed by Qiao 2014
3. RXRG (Retinoic acid receptor RXR-gamma): listed by Qiao 2014
4. TNFRSF10C (Tumor necrosis factor receptor superfamily member 10C): listed by Qiao 2014